Cadmium (part 4 of 30)
Mus musculus, Comparative Toxicogenomics Database, MeSH D002104

- [Cadmium Chloride results in increased abundance of Cadmium] which results in increased expression of C4A mRNA (PMID 37236586)
- [Cadmium Chloride results in increased abundance of Cadmium] which results in decreased expression of C6 mRNA (PMID 37236586)
- [Cadmium Chloride results in increased abundance of Cadmium] which results in decreased expression of C8A mRNA (PMID 37236586)
- [Cadmium Chloride results in increased abundance of Cadmium] which results in increased expression of C8G mRNA (PMID 37236586)
- [Cadmium Chloride results in increased abundance of Cadmium] which results in decreased expression of C9ORF72 mRNA (PMID 37236586)
- [Cadmium Chloride results in increased abundance of Cadmium] which results in decreased expression of CAB39 mRNA (PMID 37236586)
- [Cadmium Chloride results in increased abundance of Cadmium] which results in decreased expression of CABLES1 mRNA (PMID 37325564)
- [Cadmium Chloride results in increased abundance of Cadmium] which results in increased expression of CABYR mRNA (PMID 37236586)
- [Cadmium Chloride results in increased abundance of Cadmium] which results in decreased expression of CACNA1C mRNA (PMID 37325564)
- [Cadmium Chloride results in increased abundance of Cadmium] which results in decreased expression of CACNA1D mRNA (PMID 37236586)
- [Cadmium Chloride results in increased abundance of Cadmium] which results in decreased expression of CACNA2D1 mRNA (PMID 37236586)
- [Cadmium Chloride results in increased abundance of Cadmium] which results in decreased expression of CACNA2D3 mRNA (PMID 37325564)
- [Cadmium Chloride results in increased abundance of Cadmium] which results in decreased expression of CACNB2 mRNA (PMID 37236586)
- [Cadmium Chloride results in increased abundance of Cadmium] which affects the expression of CACNB4 mRNA (PMID 28111341)
- [Cadmium Chloride results in increased abundance of Cadmium] which results in decreased expression of CACTIN mRNA (PMID 37325564)
- [Cadmium Chloride results in increased abundance of Cadmium] which results in decreased expression of CADM1 mRNA (PMID 37236586)
- [Cadmium Chloride results in increased abundance of Cadmium] which results in increased expression of CADM3 mRNA (PMID 37236586)
- [Cadmium Chloride results in increased abundance of Cadmium] which results in decreased expression of CADPS2 mRNA (PMID 37236586)
- [Cadmium Chloride results in increased abundance of Cadmium] which results in increased expression of CALCRL mRNA (PMID 37236586)
- [Cadmium Chloride results in increased abundance of Cadmium] which results in increased expression of CALM2 mRNA (PMID 37325564)
- [Cadmium Chloride results in increased abundance of Cadmium] which results in increased expression of CALM3 mRNA (PMID 37236586)
- [Cadmium Chloride results in increased abundance of Cadmium] which results in increased expression of CALML4 mRNA (PMID 37236586)
- [Cadmium Chloride results in increased abundance of Cadmium] which results in decreased expression of CAMK1D mRNA (PMID 37236586)
- [Cadmium Chloride results in increased abundance of Cadmium] which results in decreased expression of CAMK1G mRNA (PMID 37325564)
- [Cadmium Chloride results in increased abundance of Cadmium] which results in decreased expression of CAMK2B mRNA (PMID 28111341)
- [Cadmium Chloride results in increased abundance of Cadmium] which results in decreased expression of CAMK2D mRNA (PMID 37236586)
- [Cadmium Chloride results in increased abundance of Cadmium] which results in increased expression of CAMK2G mRNA (PMID 37236586)
- Cadmium results in increased phosphorylation of and results in increased activity of CAMK2G protein (PMID 18506790)
- [Cadmium co-treated with TNFSF11 protein co-treated with CSF1R protein] affects the phosphorylation of CAMK4 protein (PMID 32522522)
- STO 609 affects the reaction [[Cadmium co-treated with TNFSF11 protein co-treated with CSF1R protein] affects the phosphorylation of CAMK4 protein] (PMID 32522522)
- [Cadmium Chloride results in increased abundance of Cadmium] which results in decreased expression of CAMKK2 mRNA (PMID 37236586)
- [Cadmium Chloride results in increased abundance of Cadmium] which results in decreased expression of CAML mRNA (PMID 37236586)
- [Cadmium Chloride results in increased abundance of Cadmium] which results in decreased expression of CAMSAP3 mRNA (PMID 37236586)
- [Cadmium Chloride results in increased abundance of Cadmium] which results in decreased expression of CAMTA1 mRNA (PMID 37325564)
- [Cadmium Chloride results in increased abundance of Cadmium] which results in increased expression of CAMTA1 mRNA (PMID 28111341, 37236586)
- [Cadmium Chloride results in increased abundance of Cadmium] which results in decreased expression of CAMTA2 mRNA (PMID 37236586)
- [Cadmium Chloride results in increased abundance of Cadmium] which affects the expression of CANX mRNA (PMID 28111341)
- [Cadmium Chloride results in increased abundance of Cadmium] which results in increased expression of CAPN12 mRNA (PMID 28111341)
- [Cadmium Chloride results in increased abundance of Cadmium] which results in increased expression of CAPN6 mRNA (PMID 37236586)
- [Tetradecanoylphorbol Acetate co-treated with [Cadmium Chloride results in increased abundance of Cadmium]] affects the expression of CAPN6 mRNA (PMID 31904401)
- [Cadmium Chloride results in increased abundance of Cadmium] which results in decreased expression of CAPN8 mRNA (PMID 37236586)
- [Cadmium Chloride results in increased abundance of Cadmium] which affects the expression of CAPRIN1 mRNA (PMID 28111341)
- [Cadmium Chloride results in increased abundance of Cadmium] which results in decreased expression of CAPRIN1 mRNA (PMID 37236586)
- [Cadmium Chloride results in increased abundance of Cadmium] which results in decreased expression of CAPZA2 mRNA (PMID 37236586)
- [Cadmium Chloride results in increased abundance of Cadmium] which results in increased expression of CAR1 mRNA (PMID 37236586)
- 1,2-bis(2-aminophenoxy)ethane N,N,N',N'-tetraacetic acid acetoxymethyl ester affects the reaction [[Cadmium co-treated with TNFSF11 protein co-treated with CSF1R protein] affects the expression of CAR2 protein] (PMID 32522522)
- 2-aminoethoxydiphenyl borate affects the reaction [[Cadmium co-treated with TNFSF11 protein co-treated with CSF1R protein] affects the expression of CAR2 protein] (PMID 32522522)
- [Cadmium co-treated with TNFSF11 protein co-treated with CSF1R protein] affects the expression of CAR2 protein (PMID 32522522)
- [Cadmium Chloride results in increased abundance of Cadmium] which results in decreased expression of CARD10 mRNA (PMID 37325564)
- [Cadmium Chloride results in increased abundance of Cadmium] which results in increased expression of CARD6 mRNA (PMID 37236586)
- [Cadmium Chloride results in increased abundance of Cadmium] which results in increased expression of CARHSP1 mRNA (PMID 37236586)
- [Cadmium Chloride results in increased abundance of Cadmium] which results in increased expression of CARM1 mRNA (PMID 37236586)
- [Cadmium Chloride results in increased abundance of Cadmium] which results in decreased expression of CARMIL2 mRNA (PMID 37325564)
- [Cadmium Chloride results in increased abundance of Cadmium] which results in decreased expression of CARNMT1 mRNA (PMID 37236586)
- [Cadmium Chloride results in increased abundance of Cadmium] which results in decreased expression of CASC3 mRNA (PMID 37236586)
- [Cadmium Chloride results in increased abundance of Cadmium] which results in increased cleavage of CASP1 protein (PMID 33359024)
- [Cadmium Chloride results in increased abundance of Cadmium] which results in increased expression of and results in increased cleavage of CASP1 protein (PMID 35870590)
- Cadmium results in increased activity of and results in increased cleavage of CASP1 protein (PMID 38944328)
- Melatonin inhibits the reaction [Cadmium results in increased activity of and results in increased cleavage of CASP1 protein] (PMID 38944328)
- Melatonin inhibits the reaction [Cadmium results in increased activity of CASP1 protein] (PMID 38944328)
- [1,2-bis(2-aminophenoxy)ethane-N,N,N',N'-tetraacetic acid co-treated with Egtazic Acid] inhibits the reaction [Cadmium results in increased cleavage of CASP3 protein] (PMID 29111403)
- 1,2-bis(2-aminophenoxy)ethane-N,N,N',N'-tetraacetic acid inhibits the reaction [Cadmium results in increased cleavage of CASP3 protein] (PMID 29111403)
- 2-(2-amino-3-methoxyphenyl)-4H-1-benzopyran-4-one inhibits the reaction [Cadmium results in increased activity of CASP3 protein] (PMID 28286268)
- Acetylcysteine inhibits the reaction [[Cadmium Chloride results in increased abundance of Cadmium] which results in increased cleavage of CASP3 protein] (PMID 30796935)
- Acetylcysteine inhibits the reaction [Cadmium results in increased activity of CASP3 protein] (PMID 32058163)
- Acetylcysteine inhibits the reaction [Cadmium results in increased cleavage of CASP3 protein] (PMID 29111403, 31521246)
- acetylleucyl-leucyl-norleucinal inhibits the reaction [Cadmium results in increased cleavage of CASP3 protein] (PMID 29111403)
- bafilomycin A1 inhibits the reaction [Cadmium results in increased cleavage of CASP3 protein] (PMID 29111403)
- benzoylcarbonyl-aspartyl-glutamyl-valyl-aspartyl-fluoromethyl ketone inhibits the reaction [Cadmium results in increased activity of CASP3 protein] (PMID 16728380)
- benzyloxycarbonyl-isoleucyl-glutamyl-threonyl-aspartic acid fluoromethyl ketone inhibits the reaction [Cadmium results in increased activity of CASP3 protein] (PMID 16728380)
- benzyloxycarbonyl-leucyl-glutamyl-histidyl-aspartic acid fluoromethyl ketone inhibits the reaction [Cadmium results in increased activity of CASP3 protein] (PMID 16728380)
- benzyloxycarbonylleucyl-leucyl-leucine aldehyde promotes the reaction [Cadmium results in increased cleavage of CASP3 protein] (PMID 31521246)
- benzyloxycarbonyl-valyl-alanyl-aspartic acid analog inhibits the reaction [Cadmium results in increased cleavage of CASP3 protein] (PMID 29111403)
- benzyloxycarbonylvalyl-alanyl-aspartyl fluoromethyl ketone inhibits the reaction [Cadmium results in increased cleavage of CASP3 protein] (PMID 33396178)
- Cadmium affects the reaction [Dietary Fats results in increased cleavage of CASP3 protein] (PMID 34998821)
- [Cadmium Chloride results in increased abundance of Cadmium] which results in decreased cleavage of CASP3 protein (PMID 31614173)
- [Cadmium Chloride results in increased abundance of Cadmium] which results in increased cleavage of CASP3 protein (PMID 30796935, 37022104, 37261864)
- calpeptin inhibits the reaction [Cadmium results in increased cleavage of CASP3 protein] (PMID 29111403)
- CDN1163 inhibits the reaction [Cadmium results in increased cleavage of CASP3 protein] (PMID 36983052)
- Chloroquine inhibits the reaction [Cadmium results in increased cleavage of CASP3 protein] (PMID 29111403)
- Dietary Fats affects the reaction [Cadmium results in increased cleavage of CASP3 protein] (PMID 34998821)
- Egtazic Acid inhibits the reaction [Cadmium results in increased cleavage of CASP3 protein] (PMID 29111403)
- Hemin promotes the reaction [Cadmium results in increased cleavage of CASP3 protein] (PMID 31521246)
- HMOX1 protein affects the reaction [Cadmium results in increased cleavage of CASP3 protein] (PMID 31521246)
- O(2)-vinyl-1-(pyrrolidin-1-yl)diazen-1-ium-1,2-diolate inhibits the reaction [Cadmium results in increased expression of CASP3 mRNA] (PMID 15010501)
- piperine inhibits the reaction [Cadmium results in increased activity of CASP3 protein] (PMID 16780805)
- Polystyrenes promotes the reaction [[Cadmium Chloride results in increased abundance of Cadmium] which results in increased cleavage of CASP3 protein] (PMID 37022104)
- pyrazolanthrone inhibits the reaction [Cadmium results in increased activity of CASP3 protein] (PMID 15254339)
- Resveratrol inhibits the reaction [Cadmium results in increased activity of CASP3 protein] (PMID 28286268)
- Rosmarinic Acid inhibits the reaction [Cadmium results in increased activity of CASP3 protein] (PMID 23548128)
- Selenium inhibits the reaction [Cadmium results in increased activity of CASP3 protein] (PMID 32058163)
- Sirolimus promotes the reaction [Cadmium results in increased cleavage of CASP3 protein] (PMID 29111403)
- SQSTM1 protein affects the reaction [Cadmium results in increased cleavage of CASP3 protein] (PMID 31521246)
- [1,2-bis(2-aminophenoxy)ethane-N,N,N',N'-tetraacetic acid co-treated with Egtazic Acid] inhibits the reaction [Cadmium results in increased cleavage of CASP8 protein] (PMID 29111403)
- 1,2-bis(2-aminophenoxy)ethane-N,N,N',N'-tetraacetic acid inhibits the reaction [Cadmium results in increased cleavage of CASP8 protein] (PMID 29111403)
- acetylleucyl-leucyl-norleucinal inhibits the reaction [Cadmium results in increased cleavage of CASP8 protein] (PMID 29111403)
- bafilomycin A1 inhibits the reaction [Cadmium results in increased cleavage of CASP8 protein] (PMID 29111403)
- calpeptin inhibits the reaction [Cadmium results in increased cleavage of CASP8 protein] (PMID 29111403)
- Chloroquine inhibits the reaction [Cadmium results in increased cleavage of CASP8 protein] (PMID 29111403)
- Egtazic Acid inhibits the reaction [Cadmium results in increased cleavage of CASP8 protein] (PMID 29111403)
- benzyloxycarbonylvalyl-alanyl-aspartyl fluoromethyl ketone inhibits the reaction [Cadmium results in decreased expression of CASP9 protein] (PMID 33396178)
- hwanggunchungyitang inhibits the reaction [Cadmium results in increased activity of CASP9 protein] (PMID 19182378)
- [Cadmium Chloride results in increased abundance of Cadmium] which results in decreased expression of CAST mRNA (PMID 37236586)
- [Cadmium Chloride results in increased abundance of Cadmium] which results in increased expression of CASTOR2 mRNA (PMID 37236586)
- [Cadmium Chloride results in increased abundance of Cadmium] which results in decreased activity of CAT protein (PMID 31876186, 32735850)
- [Cadmium co-treated with Dietary Fats] results in increased expression of CAT protein (PMID 34875320)
- CAT protein inhibits the reaction [Cadmium results in increased phosphorylation of STK11 protein] (PMID 21767558)
- Curcumin inhibits the reaction [[Cadmium Chloride results in increased abundance of Cadmium] which results in decreased activity of CAT protein] (PMID 31876186, 32735850)
- Pioglitazone inhibits the reaction [[Cadmium Chloride results in increased abundance of Cadmium] which results in decreased activity of CAT protein] (PMID 32735850)
- Plant Preparations inhibits the reaction [Cadmium results in decreased activity of CAT protein] (PMID 17262218)
- [Cadmium co-treated with Arsenic co-treated with Mercury co-treated with Diclofenac co-treated with flumequine] results in decreased activity of CAT1 protein (PMID 38945390)
- [Cadmium co-treated with Arsenic co-treated with Mercury co-treated with Diclofenac co-treated with flumequine] results in decreased expression of CAT1 mRNA (PMID 38945390)
- [Sodium Selenite co-treated with Cadmium co-treated with Arsenic co-treated with Mercury co-treated with Diclofenac co-treated with flumequine] results in decreased activity of CAT1 protein (PMID 38945390)
- Sodium Selenite promotes the reaction [[Cadmium co-treated with Arsenic co-treated with Mercury co-treated with Diclofenac co-treated with flumequine] results in decreased expression of CAT1 mRNA] (PMID 38945390)
- [Cadmium Chloride results in increased abundance of Cadmium] which results in increased expression of CATSPERD mRNA (PMID 28111341)
- [Cadmium Chloride results in increased abundance of Cadmium] which results in decreased expression of CATSPERG1 mRNA (PMID 37325564)
- [Cadmium Chloride results in increased abundance of Cadmium] which results in increased expression of CAV1 mRNA (PMID 37236586)
- Cadmium promotes the reaction [HMOX1 protein binds to CAV1 protein] (PMID 14658758)
- Cadmium promotes the reaction [HMOX1 protein binds to CAV2 protein] (PMID 14658758)
- [Cadmium Chloride results in increased abundance of Cadmium] which results in increased expression of CBARP mRNA (PMID 28111341)
- [Cadmium Chloride results in increased abundance of Cadmium] which affects the expression of CBFA2T2 mRNA (PMID 28111341)
- [Cadmium Chloride results in increased abundance of Cadmium] which results in increased expression of CBFA2T3 mRNA (PMID 37236586)
- [Cadmium Chloride results in increased abundance of Cadmium] which results in decreased expression of CBFB mRNA (PMID 37236586)
- [Cadmium Chloride results in increased abundance of Cadmium] which results in decreased expression of CBL mRNA (PMID 37236586)
- [Cadmium Chloride results in increased abundance of Cadmium] which results in decreased expression of CBLL1 mRNA (PMID 37236586)
- [Cadmium Chloride results in increased abundance of Cadmium] which results in decreased expression of CBR1 mRNA (PMID 37236586)
- [Cadmium Chloride results in increased abundance of Cadmium] which results in increased expression of CBR4 mRNA (PMID 37236586)
- [Cadmium Chloride results in increased abundance of Cadmium] which results in decreased expression of CBS mRNA (PMID 37236586)
- [Cadmium Chloride results in increased abundance of Cadmium] which results in decreased expression of CBX3 mRNA (PMID 37236586)
- [Cadmium Chloride results in increased abundance of Cadmium] which results in increased expression of CBX5 mRNA (PMID 37236586)
- [Cadmium Chloride results in increased abundance of Cadmium] which results in decreased expression of CBX7 mRNA (PMID 37325564)
- [Cadmium Chloride results in increased abundance of Cadmium] which results in increased expression of CBX8 mRNA (PMID 37236586)
- [Cadmium Chloride results in increased abundance of Cadmium] which results in increased expression of CCDC116 mRNA (PMID 28111341)
- [Cadmium Chloride results in increased abundance of Cadmium] which results in decreased expression of CCDC12 mRNA (PMID 37236586)
- [Cadmium Chloride results in increased abundance of Cadmium] which results in decreased expression of CCDC130 mRNA (PMID 37325564)
- [Cadmium Chloride results in increased abundance of Cadmium] which results in decreased expression of CCDC141 mRNA (PMID 37236586)
- [Cadmium Chloride results in increased abundance of Cadmium] which results in decreased expression of CCDC15 mRNA (PMID 37236586)
- [Cadmium Chloride results in increased abundance of Cadmium] which results in decreased expression of CCDC157 mRNA (PMID 37236586)
- [Cadmium Chloride results in increased abundance of Cadmium] which results in decreased expression of CCDC169 mRNA (PMID 37236586)
- [Cadmium Chloride results in increased abundance of Cadmium] which results in decreased expression of CCDC184 mRNA (PMID 37325564)
- [Cadmium Chloride results in increased abundance of Cadmium] which results in decreased expression of CCDC186 mRNA (PMID 37236586)
- [Cadmium Chloride results in increased abundance of Cadmium] which results in decreased expression of CCDC28A mRNA (PMID 37325564)
- [Cadmium Chloride results in increased abundance of Cadmium] which results in decreased expression of CCDC32 mRNA (PMID 37236586)
- [Cadmium Chloride results in increased abundance of Cadmium] which results in decreased expression of CCDC43 mRNA (PMID 37236586)
- [Cadmium Chloride results in increased abundance of Cadmium] which results in decreased expression of CCDC62 mRNA (PMID 37236586)
- [Cadmium Chloride results in increased abundance of Cadmium] which results in increased expression of CCDC77 mRNA (PMID 37236586)
- [Cadmium Chloride results in increased abundance of Cadmium] which results in decreased expression of CCDC82 mRNA (PMID 37236586)
- [Cadmium Chloride results in increased abundance of Cadmium] which results in decreased expression of CCDC86 mRNA (PMID 37236586)
- [Cadmium Chloride results in increased abundance of Cadmium] which results in decreased expression of CCDC88B mRNA (PMID 37325564)
- [Cadmium Chloride results in increased abundance of Cadmium] which results in decreased expression of CCDC9 mRNA (PMID 37325564)
- [Cadmium Chloride results in increased abundance of Cadmium] which results in increased expression of CCDC90B mRNA (PMID 37236586)
- [Cadmium Chloride results in increased abundance of Cadmium] which results in decreased expression of CCDC9B mRNA (PMID 37236586)
- [Cadmium Chloride results in increased abundance of Cadmium] which results in increased expression of CCER1 mRNA (PMID 28111341)
- [Cadmium Chloride results in increased abundance of Cadmium] which results in increased expression of CCL2 protein (PMID 33359024)
- Cadmium promotes the reaction [Dextran Sulfate results in increased expression of CCL2 mRNA] (PMID 32711312)
- [Tetradecanoylphorbol Acetate co-treated with [Cadmium Chloride results in increased abundance of Cadmium]] affects the expression of CCL2 mRNA (PMID 31904401)
- [Cadmium Chloride results in increased abundance of Cadmium] which results in increased expression of CCL21A mRNA (PMID 28111341)
- [Cadmium Chloride results in increased abundance of Cadmium] which results in increased expression of CCL21B mRNA (PMID 28111341)
- [Cadmium Chloride results in increased abundance of Cadmium] which results in decreased expression of CCL21D mRNA (PMID 28111341)
- [Cadmium Chloride results in increased abundance of Cadmium] which results in decreased expression of CCL21E mRNA (PMID 28111341)
- [Cadmium Chloride results in increased abundance of Cadmium] which results in decreased expression of CCL21F mRNA (PMID 28111341)
- [Cadmium Chloride results in increased abundance of Cadmium] which results in increased expression of CCL27A mRNA (PMID 37236586)
- [Tetradecanoylphorbol Acetate co-treated with [Cadmium Chloride results in increased abundance of Cadmium]] affects the expression of CCL5 mRNA (PMID 31904401)
- [[Cadmium Chloride results in increased abundance of Cadmium] which co-treated with Dietary Fats] results in increased expression of CCN2 mRNA (PMID 30912652)
- [Tetradecanoylphorbol Acetate co-treated with [Cadmium Chloride results in increased abundance of Cadmium]] affects the expression of CCN2 mRNA (PMID 31904401)
- [Cadmium Chloride results in increased abundance of Cadmium] which results in increased expression of CCN3 mRNA (PMID 37325564)
- [Cadmium Chloride results in increased abundance of Cadmium] which results in decreased expression of CCNB1 mRNA (PMID 35134237)
- [Cadmium Chloride results in increased abundance of Cadmium] which results in decreased expression of CCND1 mRNA (PMID 35134237)
- [Cadmium Chloride results in increased abundance of Cadmium] which results in increased expression of CCND1 mRNA (PMID 37236586)
- [Cadmium Chloride results in increased abundance of Cadmium] which results in decreased expression of CCND3 mRNA (PMID 37236586, 37325564)
- [Cadmium Chloride results in increased abundance of Cadmium] which results in decreased expression of CCNE2 mRNA (PMID 28111341)
- [Cadmium Chloride results in increased abundance of Cadmium] which results in increased expression of CCNF mRNA (PMID 37325564)
- [Cadmium Chloride results in increased abundance of Cadmium] which results in decreased expression of CCNG2 mRNA (PMID 37236586)
- [Cadmium Chloride results in increased abundance of Cadmium] which results in decreased expression of CCNJ mRNA (PMID 37236586)
- [Cadmium Chloride results in increased abundance of Cadmium] which results in decreased expression of CCNL1 mRNA (PMID 37236586)
- [Cadmium Chloride results in increased abundance of Cadmium] which results in increased expression of CCNL2 mRNA (PMID 37236586)
- [Cadmium Chloride results in increased abundance of Cadmium] which results in increased expression of CCPG1 mRNA (PMID 37236586)
- [Cadmium Chloride results in increased abundance of Cadmium] which results in increased expression of CCR2 mRNA (PMID 36200916)
- [Cadmium Chloride results in increased abundance of Cadmium] which results in increased expression of CCR5 mRNA (PMID 36200916)
- [Cadmium Chloride results in increased abundance of Cadmium] which results in increased expression of CCS mRNA (PMID 37236586)
- [Cadmium Chloride results in increased abundance of Cadmium] which results in increased expression of CCZ1 mRNA (PMID 37325564)
- [Cadmium Chloride results in increased abundance of Cadmium] which results in increased expression of CD109 mRNA (PMID 37325564)
- [Cadmium Chloride results in increased abundance of Cadmium] which results in decreased expression of CD163 mRNA (PMID 37236586)
- [Cadmium Chloride results in increased abundance of Cadmium] which results in increased expression of CD164 mRNA (PMID 37325564)
- [Cadmium Chloride results in increased abundance of Cadmium] which results in increased expression of CD207 mRNA (PMID 37236586)
- [Cadmium Chloride results in increased abundance of Cadmium] which results in increased expression of CD247 mRNA (PMID 37236586)
- [Cadmium Chloride results in increased abundance of Cadmium] which results in increased expression of CD274 mRNA (PMID 37236586)
- [Cadmium Chloride results in increased abundance of Cadmium] which results in decreased expression of CD2AP mRNA (PMID 37236586)
- [Cadmium Chloride results in increased abundance of Cadmium] which results in increased expression of CD2AP mRNA (PMID 37325564)
- [Cadmium Chloride results in increased abundance of Cadmium] which results in increased expression of CD300A mRNA (PMID 37236586)
- [Cadmium Chloride results in increased abundance of Cadmium] which results in increased expression of CD300C2 mRNA (PMID 37236586)
- [Cadmium Chloride results in increased abundance of Cadmium] which results in increased expression of CD300LB mRNA (PMID 37236586)
- [Cadmium Chloride results in increased abundance of Cadmium] which results in decreased expression of CD302 mRNA (PMID 37236586)
- [Tetradecanoylphorbol Acetate co-treated with [Cadmium Chloride results in increased abundance of Cadmium]] affects the expression of CD302 mRNA (PMID 31904401)
- [Carbon Tetrachloride co-treated with Cadmium] results in increased expression of CD34 mRNA (PMID 33866181)
- [Carbon Tetrachloride co-treated with Cadmium] results in increased expression of CD34 protein (PMID 33866181)
- [Cadmium Chloride results in increased abundance of Cadmium] which results in decreased expression of CD36 mRNA (PMID 33259630)
- [Cadmium Chloride results in increased abundance of Cadmium] which results in increased expression of CD36 mRNA (PMID 38382403)
- [Cadmium Chloride results in increased abundance of Cadmium] which results in increased expression of CD38 mRNA (PMID 36200916)
- [Cadmium Chloride results in increased abundance of Cadmium] which results in increased expression of CD44 mRNA (PMID 37236586)
- [Cadmium Chloride results in increased abundance of Cadmium] which results in decreased expression of CD53 mRNA (PMID 37236586)
- [Cadmium Chloride results in increased abundance of Cadmium] which results in increased expression of CD5L mRNA (PMID 37236586)
- [Cadmium Chloride results in increased abundance of Cadmium] which results in increased expression of CD68 mRNA (PMID 37236586)
- [NFE2L2 protein affects the susceptibility to [Cadmium Chloride results in increased abundance of Cadmium]] which results in increased expression of CD68 mRNA (PMID 33398418)
- [Cadmium Chloride results in increased abundance of Cadmium] which results in increased expression of CD74 mRNA (PMID 37236586)
- [Cadmium Chloride results in increased abundance of Cadmium] which results in decreased expression of CD83 mRNA (PMID 37236586)
- [Cadmium Chloride results in increased abundance of Cadmium] which results in increased expression of CD84 mRNA (PMID 37236586)
- [Cadmium Chloride results in increased abundance of Cadmium] which results in increased expression of CD86 mRNA (PMID 37236586)
- [Cadmium Chloride results in increased abundance of Cadmium] which results in decreased expression of CD9 mRNA (PMID 37236586)
- [Cadmium Chloride results in increased abundance of Cadmium] which results in decreased expression of CDAN1 mRNA (PMID 37325564)
- [Cadmium Chloride results in increased abundance of Cadmium] which results in increased expression of CDC14B mRNA (PMID 37236586)
- [Cadmium Chloride results in increased abundance of Cadmium] which results in decreased expression of CDC16 mRNA (PMID 37236586)
- [Cadmium Chloride results in increased abundance of Cadmium] which results in decreased expression of CDC25B mRNA (PMID 37325564)
- [Cadmium Chloride results in increased abundance of Cadmium] which results in increased expression of CDC27 mRNA (PMID 28111341)
- [Cadmium Chloride results in increased abundance of Cadmium] which affects the expression of CDC34 mRNA (PMID 37236586)
- [Cadmium Chloride results in increased abundance of Cadmium] which results in increased expression of CDC37 mRNA (PMID 37236586)
- [Cadmium Chloride results in increased abundance of Cadmium] which results in increased expression of CDC37L1 mRNA (PMID 28111341)
- [Cadmium Chloride results in increased abundance of Cadmium] which results in increased activity of and affects the localization of CDC42 protein (PMID 29939372)
- [Cadmium Chloride results in increased abundance of Cadmium] which results in decreased expression of CDC42BPG mRNA (PMID 37325564)
- [Cadmium Chloride results in increased abundance of Cadmium] which results in increased expression of CDC42EP4 mRNA (PMID 37236586)
- [Cadmium Chloride results in increased abundance of Cadmium] which results in decreased expression of CDC42SE2 mRNA (PMID 37236586)
- [Cadmium Chloride results in increased abundance of Cadmium] which results in decreased expression of CDH1 mRNA (PMID 37236586)
- Cadmium promotes the reaction [Dextran Sulfate results in decreased expression of CDH1 mRNA] (PMID 32711312)
- Cadmium promotes the reaction [Dextran Sulfate results in decreased expression of CDH1 protein] (PMID 32711312)
